Organism: Sinorhizobium medicae (strain WSM419) (Ensifer medicae)

Sub-pathway: L-glutamate 5-semialdehyde from L-glutamate
Step 1 of 2: Glutamate 5-kinase, gene proB (Smed_3010), UniProt A6UDV7, EC 2.7.2.11
  L-glutamate + ATP = L-glutamyl 5-phosphate + ADP [RHEA:14877]
  Location: Cytoplasm
  Function: Catalyzes the transfer of a phosphate group to glutamate to form L-glutamate 5-phosphate.
  Evidence for the pathway: by sequence model
Step 2 of 2: Gamma-glutamyl phosphate reductase, gene proA (Smed_3011), UniProt A6UDV8, EC 1.2.1.41
  L-glutamate 5-semialdehyde + phosphate + NADP(+) = L-glutamyl 5-phosphate + NADPH + H(+) [RHEA:19541]
  Location: Cytoplasm
  Function: Catalyzes the NADPH-dependent reduction of L-glutamate 5-phosphate into L-glutamate 5-semialdehyde and phosphate. The product spontaneously undergoes cyclization to form 1-pyrroline-5-carboxylate.
  Evidence for the pathway: by sequence model

Pathway: L-proline biosynthesis (amino-acid biosynthesis) in Sinorhizobium medicae (strain WSM419) (Ensifer medicae).
